Automatic matches of the figure's words to Homo sapiens gene names (unchecked): SOD2, SOD3, PTPN5, SOD1

Caption: Proposed model for total ROS management in A. parasiticus. Based on our current findings and previous reports we propose that aflatoxin-dependent protection occurs in one or a combination of the following ways: (a) utilization of ROS in the biochemical steps of the biosynthesis pathway [], (b) aflatoxin-dependent reduction of ROS in cells at exponential growth phase (current study) and (c) aflR-dependent reduction of ROS (current study) possibly through its gene regulatory impacts outside the aflatoxin pathway gene cluster [,]. Aflatoxin-dependent biochemical processes that sequester ROS still remain uncharacterized (green dashed arrow). Pink arrows indicate the sources of ROS accumulation. These include ROS generation from primary metabolic processes, secondary ROS generated from aflatoxin biosynthesis [], and ROS generated upon aflatoxin uptake by cells during stationary phase of growth (based on aflatoxin supplementation data from 48 h AFS10 cultures in the current study). The mechanisms that result in ROS accumulation upon cellular uptake of aflatoxin remains uncharacterized (pink dashed arrow). The model can now explain the physiological need of the cells to co-regulate secondary metabolism (in this case, aflatoxin biosynthesis) and oxidative stress response through the bZIP proteins [,,,,,,,,]. Red arrows indicate the contributions of the current study. The molecular mechanism of aflR-mediated regulation of SOD genes remains uncharacterized (red dashed arrow) and will be investigated in our follow up studies.
Paper: Activation of Aflatoxin Biosynthesis Alleviates Total ROS in Aspergillus parasiticus. Gabriel J. Kenne, et al. Toxins (Basel). 2018 Feb;10(2):57. PMC5848158, F4
Pathway figure: Proposed model for total ROS management in A
